T Cell Protein Tyrosine Phosphatase in Glucose Metabolism
T Cell Protein Tyrosine Phosphatase in Glucose Metabolism. Ya-nan Wang, et al. Front Cell Dev Biol. 2021;9:682947. PMC8276021, F4

Molecular pathways of TCPTP in regulating glucose metabolism in (A) liver, (B) hypothalamus, and (C) pancreas. In liver, TCPTP can dephosphorylate IR and STAT3 to inhibit insulin signaling and IL-6 signaling separately to promote hepatic glucose output. In hypothalamus, TCPTP may act as the principal phosphatase to attenuate insulin and leptin signaling by inhibiting insulin-induced AKT phosphorylation and leptin-induced STAT3 signaling. In pancreas, TCPTP modulates IFN-induced β cell death by dephosphorylating pro-apoptotic protein Bim via JNK1. Furthermore, TCPTP is capable of effectively suppressing the IFN-γ/STAT1 signaling pathway in INS-1E cells. TCPTP, T cell protein tyrosine phosphatase; IL-6, interleukin-6; IL-6R, interleukin-6 receptor; HGP, hepatic glucose production; GH, growth hormone; GHR, growth hormone receptor; IR, insulin receptor; Leptin R, leptin receptor; IFN-γ, interferon-γ; IFNGR, interferon-γ receptor; JAK, Janus activated kinase; STAT, signal transducer and activator of transcription; IRS, insulin receptor substrate; PI3K, phosphatidylinositol 3-kinase; AKT, protein kinase B; JNK1, c-Jun N-terminal kinase 1.

Automatic matches of the figure's words to Homo sapiens gene names (unchecked): JAK1, JAK2, GHR, NPY, AGRP, POMC, STAT1
